# CUTA
Organism: Homo sapiens

Complexes listed under this subunit:
- CUTA x6 [PDB; PDB:2zfh, PDB:1xk8]